marinoterpin B, marinoterpin A, marinoterpin C biosynthetic gene cluster from Streptomyces sp. (MIBiG BGC0002372)

Organism: Streptomyces sp. (NCBI taxon 1931)
Biosynthetic class: PKS; terpene; other ('Alkaloid')
Locus: MW452943.1
Annotation: completeness unknown, quality questionable.

Compounds
- marinoterpin B: SMILES CC(C)=CC1C/C(=C/CC/C(C)=C/C2C/C(=C/CC/C(C)=C/CC3=CC4=CC=CC=C4[N+]([O-])=C3C)CO2)CO1; database ids npatlas:NPA033305
- marinoterpin A: SMILES CC(C)=C[C@H]1C/C(=C/CC/C(C)=C/[C@H]2C/C(=C/CCC(C)CC(=O)C3=CC4=CC=CC=C4[N+]([O-])=C3C)CO2)CO1; database ids npatlas:NPA033304
- marinoterpin C: SMILES CC(C)=CC1C/C(=C/CC/C(C)=C/C2C/C(=C/CC/C(C)=C/CC3=CC4=CC=CC=C4N=C3CO)CO2)CO1; database ids npatlas:NPA033306

Genes, in cluster order
- mrtP (QTC09978.1; 340 aa, + strand): geranylfarnesyl diphosphate synthase. predicted role: biosynthetic, additional
- mrtA (QTC09979.1; 376 aa, + strand): UbiA family prenyltransferase
- mrtB (QTC09980.1; 80 aa, + strand): acyl carrier protein. predicted role: biosynthetic, additional; domain order PP-binding
- mrtC (QTC09981.1; 409 aa, + strand): beta-ketoacyl-[acyl-carrier-protein] synthase family protein. predicted role: biosynthetic, additional; domain order PKS_KS(Iterative-KS)
- mrtD (QTC09982.1; 426 aa, + strand): beta-ketoacyl-CLF synthase II. predicted role: biosynthetic, additional; domain order PKS_KS(Iterative-KS)
- mrtE (QTC09983.1; 545 aa, + strand): benzoate-CoA ligase. predicted role: biosynthetic, additional; domain order AMP-binding
- mrtF (QTC09984.1; 299 aa, - strand): NAD-dependent epimerase/dehydratase. predicted role: biosynthetic, additional; domains RmlD_sub_bind
- mrtG (QTC09985.1; 396 aa, - strand): FAD-dependent monooxygenase. predicted role: biosynthetic, additional
- mrtH (QTC09986.1; 287 aa, - strand): class I SAM-dependent methyltransferase. predicted role: biosynthetic, additional; domain order oMT
- mrtI (QTC09987.1; 606 aa, + strand): FAD-dependent oxidoreductase. predicted role: biosynthetic, additional; domains DAO
- mrtJ (QTC09988.1; 451 aa, - strand): cytochrome P450. predicted role: biosynthetic, additional; domains p450
- mrtK (QTC09989.1; 453 aa, - strand): cytochrome P450. predicted role: biosynthetic, additional; domains p450
- mrtL (QTC09990.1; 841 aa, - strand): FtsX-like permease family protein
- mrtM (QTC09991.1; 242 aa, - strand): ABC transporter ATP-binding protein. predicted role: transport
- mrtN (QTC09992.1; 491 aa, - strand): MFS transporter. predicted role: transport
- mrtO (QTC09993.1; 352 aa, + strand): LysR family transcriptional regulator. predicted role: regulatory

References: PMID 33844925, doi:10.1021/acs.joc.1c00262